Participants:
- L-asparagine [L-asparagine zwitterion] (inside): CHEBI:58048; formula C4H8N2O3, charge 0; SMILES NC(=O)C[C@H]([NH3+])C(=O)[O-]
- L-serine [L-serine zwitterion] (outside): CHEBI:33384; formula C3H7NO3, charge 0; SMILES [NH3+][C@@H](CO)C(=O)[O-]
- Na(+) [sodium(1+)] (outside): CHEBI:29101; formula Na, charge 1; SMILES [Na+]
- L-asparagine [L-asparagine zwitterion] (outside): CHEBI:58048; formula C4H8N2O3, charge 0; SMILES NC(=O)C[C@H]([NH3+])C(=O)[O-]
- L-serine [L-serine zwitterion] (inside): CHEBI:33384; formula C3H7NO3, charge 0; SMILES [NH3+][C@@H](CO)C(=O)[O-]
- Na(+) [sodium(1+)] (inside): CHEBI:29101; formula Na, charge 1; SMILES [Na+]
Reaction SMILES (left to right): NC(=O)C[C@H]([NH3+])C(=O)[O-].[NH3+][C@@H](CO)C(=O)[O-].[Na+]>>NC(=O)C[C@H]([NH3+])C(=O)[O-].[NH3+][C@@H](CO)C(=O)[O-].[Na+]
Status: approved, transport across a membrane, chemically balanced.

Enzymes curated in Swiss-Prot (3 proteins, 3 organisms):
- Homo sapiens (Human): SLC1A4, Neutral amino acid transporter A (P43007; experimental; PMID:34630942)
- Bos taurus (Bovine): SLC1A4, Neutral amino acid transporter A (A2VDL4; by similarity)
- Mus musculus (Mouse): Slc1a4, Neutral amino acid transporter A (O35874; by similarity)

Literature: PMID:34630942

These participants make up RHEA:84367: L-asparagine(in) + L-serine(out) + Na(+)(out) = L-asparagine(out) + L-serine(in) + Na(+)(in)
